EC 4.2.1.122: tryptophan synthase (indole-salvaging) (BRENDA)
Reaction: L-serine + indole = L-tryptophan + H2O
Class: Lyases > Carbon-oxygen lyases > Hydro-lyases
Synonyms: Trp synthase, TrpB2
BRENDA pathways: tryptophan metabolism
KEGG pathways: Biosynthesis of secondary metabolites; Phenylalanine, tyrosine and tryptophan biosynthesis
MetaCyc pathways: L-tryptophan biosynthesis

Protein:
- Thermotoga maritima, Salmonella enterica subsp. enterica serovar Typhimurium, Salmonella enterica subsp. enterica serovar Typhimurium ATCC 37845, Thermococcus kodakarensis, Pyrococcus furiosus [Hettwer 2002, Francis 2017, Hiyama 2014b, Herger 2016]
- A0A2U8JPY3; Psilocybe cubensis [Blei 2018]
- trpB2 (Q5JDJ1), trpB1 (Q9YGB0) (trpB2 (Q5JDJ1): TrpB2; gene trpB2, located outside the trpCDEGFB1A operon; trpB1 (Q9YGB0): TrpB1; gene trpB1, located adjacently to gene trpA in the trpCDEGFB1A operon); Thermococcus kodakarensis [Hiyama 2014a]

Reaction and mechanism:
- L-serine + indole = L-tryptophan + H2O (reaction mechanism, overview); Salmonella enterica subsp. enterica serovar Typhimurium [Francis 2017]

Natural substrates and products:
- L-serine + indole -> L-tryptophan + H2O; Thermococcus kodakarensis, Psilocybe cubensis, Pyrococcus furiosus [Hiyama 2014a, Blei 2018, Herger 2016]
- L-serine + indole -> L-tryptophan + H2O (L-serine is the preferred substrate); Salmonella enterica subsp. enterica serovar Typhimurium [Francis 2017]
- L-serine + indole -> L-tryptophan + H2O (the enzyme is involved in L-tryptophan biosynthesis. TrpB2 does not interact with TrpA as in the case of TrpB1. TrpB2 provides an alternate route to generate Trp from serine and free indole (indole salvage)); Thermococcus kodakarensis [Hiyama 2014b]
- L-threonine + indole -> (2S,3S)-beta-methyltryptophan + H2O; Pyrococcus furiosus [Herger 2016]

Substrates and products:
- TrpB2 does not bind to TrpA but is catalytically highly active, has an extremely low Km value for indole; Thermotoga maritima [Hettwer 2002]
- activity and isolated yields of L-beta-methyl-Trp are low compared to the wild-type reaction with l-Ser, which gives over 90% of L-Trp under the same conditions. Preperative scale synthesis (2S,3S)-L-beta-methyl tryptophan and derivatives; Salmonella enterica subsp. enterica serovar Typhimurium [Francis 2017]
- enzymatic production of psilocybin formation from 4-hydroxyindole and L-serine and of 7-phosphoryloxytryptamine (isonorbaeocystin), a non-natural congener of the Psilocybe alkaloid norbaeocystin (4-phosphoryloxytryptamine), and of serotonin (5-hydroxytryptamine) by means of the same in vitro approach, overview; Psilocybe cubensis [Blei 2018]
- no activity of engineered mutant enzyme with 5-chloro-, 5-bromo, and 6-hydroxyindoles combined with L-threonine; Pyrococcus furiosus [Herger 2016]
- L-serine + 4-hydroxyindole -> 4-hydroxy-L-tryptophan + H2O; Psilocybe cubensis [Blei 2018]
- L-serine + 5-hydroxyindole -> 5-hydroxy-L-tryptophan + H2O; Psilocybe cubensis [Blei 2018]
- L-serine + 7-hydroxyindole -> 7-hydroxy-L-tryptophan + H2O; Psilocybe cubensis [Blei 2018]
- L-serine + indole -> L-tryptophan + H2O; Thermotoga maritima, Thermococcus kodakarensis [Hettwer 2002, Hiyama 2014b]
- L-serine + indole -> L-tryptophan + H2O (L-serine is the preferred substrate); Psilocybe cubensis, Pyrococcus furiosus [Blei 2018, Herger 2016]
- L-threonine + 2-methylindole -> (2S,3S)-2-methyl-beta-methyltryptophan + H2O; Salmonella enterica subsp. enterica serovar Typhimurium [Francis 2017]
- L-threonine + 4-fluoroindole -> (2S,3S)-4-fluoro-beta-methyltryptophan + H2O; Salmonella enterica subsp. enterica serovar Typhimurium [Francis 2017]
- L-threonine + 4-methylindole -> (2S,3S)-4-methyl-beta-methyltryptophan + H2O; Salmonella enterica subsp. enterica serovar Typhimurium [Francis 2017]
- L-threonine + 5-bromoindole -> (2S,3S)-5-bromo-beta-methyltryptophan + H2O; Salmonella enterica subsp. enterica serovar Typhimurium [Francis 2017]
- L-threonine + 5-chloroindole -> (2S,3S)-5-chloro-beta-methyltryptophan + H2O; Salmonella enterica subsp. enterica serovar Typhimurium [Francis 2017]
- L-threonine + 5-phenylindole -> (2S,3S)-5-phenyl-beta-methyltryptophan + H2O; Salmonella enterica subsp. enterica serovar Typhimurium [Francis 2017]
- L-threonine + 6-methylindole -> (2S,3S)-6-methyl-beta-methyltryptophan + H2O; Salmonella enterica subsp. enterica serovar Typhimurium [Francis 2017]
- L-threonine + 7-azaindole -> (2S,3S)-2-amino-3-(1H-pyrrolo[2,3-b]pyridin-3-yl)butanoic acid + H2O (engineered mutant enzyme PfTrpB2B9); Pyrococcus furiosus [Herger 2016]
- L-threonine + 7-chloroindole -> (2S,3S)-7-chloro-beta-methyltryptophan + H2O; Salmonella enterica subsp. enterica serovar Typhimurium [Francis 2017]
- L-threonine + 7-fluoroindole -> (2S,3S)-7-fluoro-beta-methyltryptophan + H2O; Salmonella enterica subsp. enterica serovar Typhimurium [Francis 2017]
- L-threonine + 7-methoxyindole -> (2S,3S)-7-methoxy-beta-methyltryptophan + H2O; Salmonella enterica subsp. enterica serovar Typhimurium [Francis 2017]
- L-threonine + 7-methylindole -> (2S,3S)-7-methyl-beta-methyltryptophan + H2O; Salmonella enterica subsp. enterica serovar Typhimurium [Francis 2017]
- L-threonine + indole -> (2S,3S)-beta-methyltryptophan + H2O; Salmonella enterica subsp. enterica serovar Typhimurium [Francis 2017]
- L-threonine + indole -> (2S,3S)-beta-methyltryptophan + H2O (veryl low activity of the wild-type enzyme, higher activity with engineered mutant enzymes); Pyrococcus furiosus [Herger 2016]

Cofactors:
- pyridoxal 5'-phosphate; Thermococcus kodakarensis [Hiyama 2014a]

KM:
- Michaelis-Menten kinetics; Psilocybe cubensis [Blei 2018]
- steady-state Michaelis-Menten kinetics, overview; Thermococcus kodakarensis [Hiyama 2014a]
- 0.00077 mM for indole (Km below 0.00077 mM, at 80°C, pH not specified in the publication); Thermotoga maritima [Hettwer 2002]
- 0.0076 mM for indole (pH 7.5, 85°C, recombinant TrpB2, with TrpA); Thermococcus kodakarensis [Hiyama 2014a]
- 0.0081 mM for indole (pH 7.5, 85°C); Thermococcus kodakarensis [Hiyama 2014b]
- 0.0081 mM for indole (pH 7.5, 85°C, recombinant TrpB2, without TrpA); Thermococcus kodakarensis [Hiyama 2014a]
- 0.035 mM for indole (pH 7.5, 85°C, recombinant TrpB1 with TrpA); Thermococcus kodakarensis [Hiyama 2014a]
- 0.063 mM for indole (pH 7.5, 85°C, recombinant TrpB1); Thermococcus kodakarensis [Hiyama 2014a]
- 1.4 mM for L-serine (recombinant mutant L166V, pH 7.8, 37°C); Salmonella enterica subsp. enterica serovar Typhimurium [Francis 2017]
- 1.6 mM for L-serine (recombinant wild-type enzyme, pH 7.8, 37°C); Salmonella enterica subsp. enterica serovar Typhimurium [Francis 2017]
- 210 mM for L-threonine (recombinant wild-type enzyme, pH 7.8, 37°C); Salmonella enterica subsp. enterica serovar Typhimurium [Francis 2017]
- 310 mM for L-threonine (recombinant mutant L166V, pH 7.8, 37°C); Salmonella enterica subsp. enterica serovar Typhimurium [Francis 2017]
- 340 mM for L-threonine (recombinant mutant L166A, pH 7.8, 37°C); Salmonella enterica subsp. enterica serovar Typhimurium [Francis 2017]
- 50.2 mM for L-serine (at 80°C, pH not specified in the publication); Thermotoga maritima [Hettwer 2002]
- 52 mM for L-serine (recombinant mutant L166A, pH 7.8, 37°C); Salmonella enterica subsp. enterica serovar Typhimurium [Francis 2017]

kcat:
- 0.00068 s-1 for L-threonine (recombinant wild-type enzyme, pH 7.8, 37°C); Salmonella enterica subsp. enterica serovar Typhimurium [Francis 2017]
- 0.0035 s-1 for L-threonine (recombinant mutant L166A, pH 7.8, 37°C); Salmonella enterica subsp. enterica serovar Typhimurium [Francis 2017]
- 0.007 s-1 for L-threonine (recombinant mutant L166V, pH 7.8, 37°C); Salmonella enterica subsp. enterica serovar Typhimurium [Francis 2017]
- 0.082 s-1 for L-serine (recombinant mutant L166V, pH 7.8, 37°C); Salmonella enterica subsp. enterica serovar Typhimurium [Francis 2017]
- 0.18 s-1 for L-serine (recombinant mutant L166A, pH 7.8, 37°C); Salmonella enterica subsp. enterica serovar Typhimurium [Francis 2017]
- 0.35 s-1 for L-serine (recombinant wild-type enzyme, pH 7.8, 37°C); Salmonella enterica subsp. enterica serovar Typhimurium [Francis 2017]
- 0.39 s-1 for indole (pH 7.5, 85°C); Thermococcus kodakarensis [Hiyama 2014b]
- 0.39 s-1 for indole (pH 7.5, 85°C, recombinant TrpB2, with or without TrpA); Thermococcus kodakarensis [Hiyama 2014a]
- 0.44 s-1 for L-serine (at 80°C, pH not specified in the publication); Thermotoga maritima [Hettwer 2002]
- 0.46 s-1 for indole (at 80°C, pH not specified in the publication); Thermotoga maritima [Hettwer 2002]
- 1.04 s-1 for indole (pH 7.5, 85°C, recombinant TrpB1); Thermococcus kodakarensis [Hiyama 2014a]
- 3.46 s-1 for indole (pH 7.5, 85°C, recombinant TrpB1 with TrpA); Thermococcus kodakarensis [Hiyama 2014a]

kcat/KM:
- 0.000003 mM-1 s-1 for L-threonine (recombinant wild-type enzyme, pH 7.8, 37°C); Salmonella enterica subsp. enterica serovar Typhimurium [Francis 2017]
- 0.00001 mM-1 s-1 for L-threonine (recombinant mutant L166A, pH 7.8, 37°C); Salmonella enterica subsp. enterica serovar Typhimurium [Francis 2017]
- 0.000023 mM-1 s-1 for L-threonine (recombinant mutant L166V, pH 7.8, 37°C); Salmonella enterica subsp. enterica serovar Typhimurium [Francis 2017]
- 0.0006 mM-1 s-1 for indole (KCAT_KM below 0.0006 mM, at 80°C, pH not specified in the publication); Thermotoga maritima [Hettwer 2002]
- 0.003 mM-1 s-1 for L-serine (recombinant mutant L166A, pH 7.8, 37°C); Salmonella enterica subsp. enterica serovar Typhimurium [Francis 2017]
- 0.058 mM-1 s-1 for L-serine (recombinant mutant L166V, pH 7.8, 37°C); Salmonella enterica subsp. enterica serovar Typhimurium [Francis 2017]
- 0.22 mM-1 s-1 for L-serine (recombinant wild-type enzyme, pH 7.8, 37°C); Salmonella enterica subsp. enterica serovar Typhimurium [Francis 2017]
- 17 mM-1 s-1 for indole (pH 7.5, 85°C, recombinant TrpB1); Thermococcus kodakarensis [Hiyama 2014a]
- 48 mM-1 s-1 for indole (pH 7.5, 85°C); Thermococcus kodakarensis [Hiyama 2014b]
- 48 mM-1 s-1 for indole (pH 7.5, 85°C, recombinant TrpB2, without TrpA); Thermococcus kodakarensis [Hiyama 2014a]
- 51 mM-1 s-1 for indole (pH 7.5, 85°C, recombinant TrpB2, with TrpA); Thermococcus kodakarensis [Hiyama 2014a]
- 8700 mM-1 s-1 for L-serine (at 80°C, pH not specified in the publication); Thermotoga maritima [Hettwer 2002]
- 99 mM-1 s-1 for indole (pH 7.5, 85°C, recombinant TrpB1 with TrpA); Thermococcus kodakarensis [Hiyama 2014a]

Function:
- leucine residue Leu166 (betaL166) is in close proximity to the beta-position of the alpha-aminoacrylate species; Salmonella enterica subsp. enterica serovar Typhimurium [Francis 2017]
- malfunction (double-deletion mutant (DELTAtrpB1DELTAtrpB2) displays Trp auxotrophy, whereas individual single mutants (DELTAtrpB1 and DELTAtrpB2 strains) do not. To examine the capacity of TrpB1 and TrpB2 in Trp synthesis via indole salvage, DtrpEB1 and DtrpEB2 mutant strains are constructed using strain KUW1 (DELTApyrFDtrpE) as a host, eliminating the route for endogenous indole synthesis. Indole complements the Trp auxotrophies of DELTAtrpEB1 (DELTApyrFDELTAtrpEDELTAtrpB1) and DELTAtrpEB2 (DELTApyrFDELTAtrpEDELTAtrpB2) to similar levels. The results indicate that TrpB1 and TrpB2 both contribute to Trp biosynthesis in Thermococcus kodakarensis and can utilize free indole, and that indolesalvage does not necessarily rely on TrpB2 to a greater extent); Thermococcus kodakarensis [Hiyama 2014b]
- malfunction (the double-deletion mutant (DELTAtrpB1DELTAtrpB2) displays Trp auxotrophy, whereas individual single mutants (DELTAtrpB1 and DELTAtrpB2 strains) does not); Thermococcus kodakarensis [Hiyama 2014a]
- metabolism (the enzyme is involved in L-tryptophan biosynthesis); Thermococcus kodakarensis [Hiyama 2014b]
- metabolism (the last two steps of L-tryptophan (Trp) biosynthesis are catalyzed by Trp synthase, a heterotetramer composed of TrpA and TrpB. TrpB catalyzes the condensation of indole, synthesized by TrpA, and serine to Trp. TrpB2 catalyzes the TrpB reaction but does not interact with TrpA as in the case of TrpB1. TrpB1 and TrpB2 both contribute to Trp biosynthesis in Thermococcus kodakarensis and can utilize free indole, and indole salvage does not necessarily rely on TrpB2 to a greater extent); Thermococcus kodakarensis [Hiyama 2014a]
- physiological function (TrpB2 acts as an indole rescue protein, which prevents the escape of this costly hydrophobic metabolite from the cell at the high growth temperatures of hyperthermophiles); Thermotoga maritima [Hettwer 2002]
- physiological function (the enzyme is part of the tryptophan synthase complex. Indole formation is catalyzed by the alpha-subunit (TrpBalpha), L-tryptophan production is catalyzed by the beta-subunit (TrpBbeta)); Psilocybe cubensis [Blei 2018]
- physiological function (trpB2 contributes in Trp biosynthesis); Thermococcus kodakarensis [Hiyama 2014a]

Expression:
- up-regulated (transcript level of trpB1 (within the trp operon) increases by 110fold in Trp(-) medium compared to those in Trp(+) medium); Thermococcus kodakarensis [Hiyama 2014a]
- up-regulated (transcript level of trpB2 increases by 45fold in Trp(-) medium compared to those in Trp(+) medium); Thermococcus kodakarensis [Hiyama 2014a]

Variants:
- Pyrococcus furiosus enzyme engineering by directed evolution of selected TrpB mutant PfTrpB4D11 results in an modified improved enzyme, L-threonine may substitute for L-serine in the beta-substitution reaction of the engineered subunit of tryptophan synthase yielding (2S,3S)-beta-methyltryptophan (beta-MeTrp) in a single step. The trace activity of the wild-type beta-subunit on this substrate is enhanced more than 1000fold by directed evolution. Structural and spectroscopic data indicate that this increase is correlated with stabilization of the electrophilic aminoacrylate intermediate. The engineered biocatalyst also reacts with a variety of indole analogues and thiophenol for diastereoselective C-C, C-N, and C-S bond forming reactions. The new activity circumvents the 3-enzyme pathway that produces beta-MeTrp in nature and offers a simple and expandable route to preparing derivatives of this valuable building block; Pyrococcus furiosus [Herger 2016]
- an engineered variant of tryptophan synthase from Salmonella enterica (StTrpS) can catalyse the efficient condensation of L-threonine and various indoles to generate bmTrp and derivatives in a single step. Although L-serine is the natural substrate for TrpS, targeted mutagenesis of the StTrpS active site provides a variant (bL166V) that can better accommodate L-Thr as a substrate. The condensation of L-Thr and indole proceeds with retention of configuration at both alpha- and beta-positions to give (2S,3S)-beta-methyl-Trp; Salmonella enterica subsp. enterica serovar Typhimurium [Francis 2017]
- biocatalytic production of psilocybin and derivatives in tryptophan synthase-enhanced reactions, in vitro reconstituted indole alkaloid synthesis pathway including enzyme PsiD, PsiK and PsiM, and ATP and S-adenosyl-L-methionine, method, overview. Assays run only with TrpB and PsiD result in identical chromatograms; Psilocybe cubensis [Blei 2018]
- I16V/E17G/Q89L/F95L/T292S/V384A (site-directed mutagenesis, the mutant PfTrpB2B9 exhibits a 6000fold higher activity with L-Thr compared to wild-type); Pyrococcus furiosus [Herger 2016]
- I16V/Q89L (site-directed mutagenesis); Pyrococcus furiosus [Herger 2016]
- L166A (site-directed mutagenesis the beta-subunit, the mutant shows altered substrate specificity compared to the wild-type enzyme); Salmonella enterica subsp. enterica serovar Typhimurium [Francis 2017]
- L166V (site-directed mutagenesis of the beta-subunit, the mutant shows altered substrate specificity compared to the wild-type enzyme, single-step enzymatic synthesis of beta-methyl-Trp derivatives, overview. Although 2-, 4-, 6- or 7-substituted indoles are accepted by StTrpS beta-L66V, along with L-Thr, 5-subsituted indoles prove to be very poor substrates for the enzyme. Variant beta-L166V can better accommodate L-Thr as a substrate); Salmonella enterica subsp. enterica serovar Typhimurium [Francis 2017]
- T292S (site-directed mutagenesis, the mutant exhibits a 6fold higher activity with L-Thr compared to wild-type); Pyrococcus furiosus [Herger 2016]
- T292S/E17G/I68V/F274S/T321A (site-directed mutagenesis, the mutant exhibits a 660old higher activity with L-Thr compared to wild-type); Pyrococcus furiosus [Herger 2016]

Subunits:
- complex formation of TrpB1 and TrpB2 with TrpA is analyzed by gel filtration; Thermococcus kodakarensis [Hiyama 2014a]
- complex formation of TrpB1 and TrpB2 with TrpA is analyzed by gel filtration, TrpA and TrpB2 do not form a complex; Thermococcus kodakarensis [Hiyama 2014a]
- dimer (2 * 49300, calculated from sequence); Thermococcus kodakarensis [Hiyama 2014b]
- heterotetramer (Trp synthase is a heterotetramer composed of TrpA and TrpB, TrpA and TrpB1 assemble to form an alphabetabetaalpha heterotetramer); Thermococcus kodakarensis [Hiyama 2014a]
- homodimer (2 * 46400, calculated from amino acid sequence); Thermotoga maritima [Hettwer 2002]
- monomer (1 * 75500, about, TrpB monomer, sequence calculation); Psilocybe cubensis [Blei 2018]

Molecular weight:
- 46400 Da (2 * 46400, calculated from amino acid sequence); Thermotoga maritima [Hettwer 2002]
- 61700 Da (gel filtration); Thermotoga maritima [Hettwer 2002]
- 85600 Da (gel filtration); Thermococcus kodakarensis [Hiyama 2014b]
- 92770 Da (calculated from amino acid sequence); Thermotoga maritima [Hettwer 2002]
- 98000 Da (sedimentation equilibrium analysis); Thermotoga maritima [Hettwer 2002]

pH optimum:
- 7.5 (assay at); Thermococcus kodakarensis [Hiyama 2014a]
- 7.8 (assay at); Salmonella enterica subsp. enterica serovar Typhimurium [Francis 2017]
- 8 (recombinant enzyme); Psilocybe cubensis [Blei 2018]

Temperature optimum:
- 30 °C (recombinant enzyme); Psilocybe cubensis [Blei 2018]
- 37 °C (assay at); Salmonella enterica subsp. enterica serovar Typhimurium [Francis 2017]
- 85 °C (assay at); Thermococcus kodakarensis [Hiyama 2014a]

pI:
- 5.9 (TrpB monomer, sequence calculation); Psilocybe cubensis [Blei 2018]

Cloning:
- expressed in Escherichia coli BL21(DE3) cells; Thermotoga maritima [Hettwer 2002]
- expression in Escherichia coli; Thermococcus kodakarensis [Hiyama 2014b]
- gene trpB1, phylogenetic tree, expression in Escherichia coli strain BL21, transcript levels of trpB1 in the host, DELTAtrpB1 strains by quantitative RT-PCR expression analysis; Thermococcus kodakarensis [Hiyama 2014a]
- gene trpB2, phylogenetic tree, expression in Escherichia coli strain BL21, transcript levels of trpB2 in the host, DELTAtrpB2 strains by quantitative RT-PCR expression analysis; Thermococcus kodakarensis [Hiyama 2014a]
- recombinant expression of C-terminally His-tagged wild-type and mutant enzymes in Escherichia coli strain BL21(DE3); Salmonella enterica subsp. enterica serovar Typhimurium [Francis 2017]
- recombinant expression of N-terminally His6-tagged TrpB in Escherichia coli strain KRX; Psilocybe cubensis [Blei 2018]

Purification:
- Mono Q column chromatography and Superdex 75 gel filtration; Thermotoga maritima [Hettwer 2002]
- recombinant C-terminally His-tagged wild-type and mutant enzymes from Escherichia coli strain BL21-A1(DE3) by nickel affinity chromatography, ultrafiltration, and desalting gel filtration; Salmonella enterica subsp. enterica serovar Typhimurium [Francis 2017]

Application:
- synthesis (the enzyme participates in psilocybin formation from 4-hydroxyindole and L-serine, which are less cost-intensive substrates, compared to the previous method. The pharmaceutical interest in this psychotropic natural product as a future medication to treat depression and anxiety is strongly reemerging. Enzymatic production of 7-phosphoryloxytryptamine (isonorbaeocystin), a non-natural congener of the Psilocybe alkaloid norbaeocystin (4-phosphoryloxytryptamine), and of serotonin (5-hydroxytryptamine) by means of the same in vitro approach); Psilocybe cubensis [Blei 2018]

Names used:
- PfTrpB; Pyrococcus furiosus [Herger 2016]
- StTrpS (beta2); Salmonella enterica subsp. enterica serovar Typhimurium [Francis 2017]
- Trp synthase; Thermococcus kodakarensis [Hiyama 2014a]
- TrpB2; Thermotoga maritima, Thermococcus kodakarensis [Hettwer 2002, Hiyama 2014b]
- TrpBbeta; Psilocybe cubensis [Blei 2018]

References:
[Hettwer 2002] Hettwer, S.; Sterner, R. A novel tryptophan synthase beta-subunit from the hyperthermophile Thermotoga maritima. Quaternary structure, steady-state kinetics, and putative physiological role (2002), J. Biol. Chem., 277, 8194-8201.
[Hiyama 2014a] Hiyama, T.; Sato, T.; Imanaka, T.; Atomi, H. The tryptophan synthase beta-subunit paralogs TrpB1 and TrpB2 in Thermococcus kodakarensis are both involved in tryptophan biosynthesis and indole salvage (2014), FEBS J., 281, 3113-3125.
[Francis 2017] Francis, D.; Winn, M.; Latham, J.; Greaney, M.; Micklefield, J. An engineered tryptophan synthase opens new enzymatic pathways to beta-methyltryptophan and derivatives (2017), ChemBioChem, 18, 382-386 .
[Blei 2018] Blei, F.; Baldeweg, F.; Fricke, J.; Hoffmeister, D. Biocatalytic production of psilocybin and derivatives in tryptophan synthase-enhanced reactions (2018), Chemistry, 24, 10028-10031 .
[Hiyama 2014b] Hiyama, T.; Sato, T.; Imanaka, T.; Atomi, H. The tryptophan synthase beta-subunit paralogs TrpB1 and TrpB2 in Thermococcus kodakarensis are both involved in tryptophan biosynthesis and indole salvage (2014), FEBS J., 281, 3113-3125 .
[Herger 2016] Herger, M.; Van Roye, P.; Romney, D.; Brinkmann-Chen, S.; Buller, A.; Arnold, F. Synthesis of beta-branched tryptophan analogues using an engineered subunit of tryptophan synthase (2016), J. Am. Chem. Soc., 138, 8388-8391 .